Pathway figure: Origin and Evolution of the Sodium -Pumping NADH: Ubiquinone Oxidoreductase
Paper: Origin and Evolution of the Sodium -Pumping NADH: Ubiquinone Oxidoreductase. Adrian Reyes-Prieto, et al. PLoS One. 2014;9(5):e96696. PMC4014512, Figure 1

Caption: Na+-NQR catalyzes the transfer of electrons from NADH to ubiquinone, which under physiological conditions is irreversible, and uses the free energy released by the redox reaction to pump sodium –. On the other hand, in most bacterial phyla RNF catalyzes the transfer of electrons between NADH and ferredoxin, which can be reversible depending on the metabolic adaptations of the bacteria , . However, the evidence indicates that RNF can also catalyze the reduction the transcriptional regulatory protein SoxR , which controls the expression of proteins involved in reactive oxygen species handling. In contrast with Na+-NQR, which is specific for sodium , the RNF complex might use sodium and protons . The pathway for electron transport in Na+-NQR is shown in the yellow lines , as well as the proposed pathway for RNF . Ubiquinone is a hydrophobic molecule located in the plasma membrane of bacteria. It has been demonstrated previously that the reduction of this compound occurs in the cytosolic face of the membrane , but for illustrative purposes it is shown on the bottom of the figure.
